alpha-D-Gal-(1->3)-alpha-L-Fuc-(1->4)-2/3-O-Ac-alpha-L-Fuc-(1->3)-alpha-D-Glc-PP-Und (cpd45533) in ModelSEED biochemistry

formula C81H132O26P2, charge -2, mass 1583.866; SMILES C/C=C(/C)CC/C=C(/C)CC/C=C(/C)CC/C=C(/C)CC/C=C(/C)CC/C=C(/C)CC/C=C(/C)CC/C=C(/C)CC/C=C(\C)CC/C=C(\C)CC/C=C(\C)COP(=O)([O-])OP(=O)([O-])O[C@H]1O[C@H](CO)[C@@H](O)[C@H](O[C@@H]2O[C@@H](C)[C@@H](O[C@@H]3O[C@@H](C)[C@@H](O)[C@@H](O[C@H]4O[C@H](CO)[C@H](O)[C@H](O)[C@H]4O)[C@@H]3O)[C@@H](O)[C@@H]2OC(C)=O)[C@H]1O; InChIKey XOHHPTPZARRHRL-STQQJKTFSA-L

Synonyms: alpha-D-galactosyl-(1->3)-alpha-L-fucosyl-(1->4)-2/3-O-acetyl-alpha-L-fucosyl-(1->3)-alpha-D-glucopyranosyl-diphosphoundecaprenol

MetaCyc CPD0-2665

Formed in:
- UDP-D-galactopyranose + alpha-L-Fuc-(1->4)-2/3-O-Ac-alpha-L-Fuc-(1->3)-alpha-D-Glc-PP-Und <=> UDP + H+ + alpha-D-Gal-(1->3)-alpha-L-Fuc-(1->4)-2/3-O-Ac-alpha-L-Fuc-(1->3)-alpha-D-Glc-PP-Und (rxn60084)
Consumed in:
- Acetyl-CoA + alpha-D-Gal-(1->3)-alpha-L-Fuc-(1->4)-2/3-O-Ac-alpha-L-Fuc-(1->3)-alpha-D-Glc-PP-Und <=> CoA + 2-O-Ac-alpha-D-Gal-(1->3)-alpha-L-Fuc-(1->4)-2/3-O-Ac-alpha-L-Fuc-(1->3)-alpha-D-Glc-PP-Und (rxn57136)